Biosynthesis of maresins

Organism: Homo sapiens
Source: Reactome R-HSA-9018682; GO: long-chain fatty acid biosynthetic process (GO:0042759)

Parent pathway: Biosynthesis of DHA-derived SPMs
Sub-pathways:
- Biosynthesis of maresin-like SPMs

Maresins 1 and 2 (MaR1 and MaR2) are derived through the action of lipoxygenase 12 on the ω-3 fatty acid docosahexaenoic acid (DHA). MaRs are mainly produced by macrophages hence the derivation of the name from MAcrophage mediator RESolving INflammation. MaR1 exhibits potent anti-inflammatory, pro-resolving, analgesic and wound healing activities. Major cellular targets for the actions of MaR1 are vascular smooth muscle (VSM) cells and vascular endothelial cells. In these cells MaR1 attenuates the adhesion of monocytes to the endothelium induced by TNF-alpha. Maresin 1 also inhibits the production of reactive oxygen species by both VSM and endothelial cells. The major mechanism through which MaR1 exerts these effects is through down-regulation of the transcription factor, nuclear factor kappa-light-chain-enhancer of activated B cells (NFκB). MaR2 has been shown to reduce neutrophil infiltration and to enhance macrophage-mediated phagocytosis of dead and dying cells, a process termed efferocytosis. Two related structures, the maresin-like mediators (MaR-L1 and MaR-L2), are generated when the maresins produced by macrophages are released and acted upon by leukocytes and platelets (Hong et al. 2014). These, together with 14,21-dihydroxy-DHAs, rescue the reparative function of diabetes-impaired macrophages in diabetic wound healing (Hong et al. 2014, Tian et al. 2011, Boniakowski et al. 2017).
Evidence (PubMed): 25139562, 28630109, 26545300, 25200603, 20708099, 21839062

Steps in order:

Step 1: ALOX5 oxidises 14(S)-Hp-DHA to 7(S),14(S)-diHp-DHA
In macrophages, lipoxygenase 5 (ALOX5) is proposed to further oxygenate 14(S)-hydroperoxy-docosahexaenoic acid (14(S)-Hp-DHA) to 7(S),14(S)-dihydroperoxy-docosaheaenoic acid (7(S),14(S)-diHp-DHA) (Serhan et al. 2009).
Inputs: O2 + 14(S)-Hp-DHA
Outputs: 7(S),14(S)-diHp-DHA
Compartment: cytosol
Catalysed by: ALOX5(1-674), oxidoreductase activity, acting on single donors with incorporation of molecular oxygen (EC 1.13)
Where:
  14(S)-Hp-DHA = (4Z,8E,10Z,12E,14S,16Z,19Z)-14-hydroperoxydocosahexaenoate
  7(S),14(S)-diHp-DHA = (7S,14S)-bis(hydroperoxy)-(4Z,8E,10Z,12E,16Z,19Z)-docosahexaenoic acid
Evidence (PubMed): 19103881
Follows, from another pathway: ALOX12:Fe2+ oxidises DHA to 14(S)-Hp-DHA (in Biosynthesis of DHA-derived SPMs)
Followed by: step 2

Step 2: Hydroperoxy reductase reduces 7(S),14(S)-diHp-DHA to 7-epi-MaR1
An unknown hydroperoxy reductase mediates the production of the double dioxygenation product 7(S),14(S)-hydroxy-docosa-4Z,8E,10Z,12E,16Z,19Z-hexaenoic acid (7(S),14(S)-HDHA aka 7-epi-MaR1) that proved to have less potent pro-resolving and anti-inflammatory activity than either maresin 1 (MaR1) or protectin D1 (PD1) (Serhan et al. 2009, Bannenberg & Serhan 2010).
Inputs: 7(S),14(S)-diHp-DHA + XH2
Outputs: oxidised acceptor + 7-epi-MaR1
Compartment: cytosol
Catalysed by: Hydroperoxy reductase, oxidoreductase activity (EC 1)
Where:
  7-epi-MaR1 = (7S,14S)-dihydroxy-(4Z,8E,10E,12Z,16Z,19Z)-docosahexaenoate
Evidence (PubMed): 19103881, 20708099
Followed by: step 6

Step 3: Epoxide hydrolase hydrolyses 13(S),14(S)-epoxy-DHA to MaR1
Maresin 1 (MaR1, 7(R),14(S)-dihydroxy-docosahexaenoic acid) is the first identified maresin. It is formed by hydrolysis of 13(R),14(S)-epoxy-docosahexaenoic acid (13(R),14(S)-epoxy-DHA) by an unknown epoxide hydrolase (Serhan et al. 2009). MaR1 displays potent anti-inflammatory and pro-resolving actions (Serhan et al. 2012, Chatterjee et al. 2014). MaR1 was found to inhibit proinflammatory mediator production by inhibiting LTA4 hydrolase, thereby shifting macrophage phenotype from proinflammatory mediator to proresolving mediator production (Dalli et al. 2013).
A novel double dioxygenation product can also be formed by non-enzymatic hydrolysis of 13(R),154(S)-epoxy-DHA, namely 7(S),14(S)-dihydroxy-docosahexaenoic acid (7-epi-MaR1). Although 7-epi-MaR1 possesses some bioactivity, it displays lower anti-inflammatory and pro-resolving actions than MaR1 (Serhan et al. 2009).
Inputs: 13(S),14(S)-epoxy-DHA + H2O
Outputs: MaR1
Compartment: cytosol
Catalysed by: Epoxide hydrolase, epoxide hydrolase activity (EC 3.3.2.10)
Where:
  13(S),14(S)-epoxy-DHA = (13S,14S)-epoxy-(4Z,7Z,9E,11E,16Z,19Z)-docosahexaenoate
  MaR1 = (7R,14S)-dihydroxy-(4Z,8E,10E,12Z,16Z,19Z)-docosahexaenoic acid
Evidence (PubMed): 22253477, 19103881, 25409514, 23504711, 25036362
Follows, from another pathway: ALOX12:Fe2+ dehydrogenates 14(S)-Hp-DHA to 13(S),14(S)-epoxy-DHA (in Biosynthesis of DHA-derived SPMs)
Followed by: step 6

Step 4: EPHX2 dimer hydrolyses 13(S),14(S)-epoxy-DHA to MaR2
Dimeric bifunctional epoxide hydrolase 2 (EPHX2 dimer, soluble epoxide hydrolase, sEH) hydrolyses 13(S),14(S)-epoxy-docosahexaenoic acid (13(S),14(S)-epoxy-DHA) to form 13(R),14(S)-dihydroxy-docosahexaenoic acid, aka maresin 2 (MaR2) (Deng et al. 2014). Like MaR1, MaR2 possesses anti-inflammatory and pro-resolving activities although it is not as potent as MaR1 (Deng et al. 2014).
Inputs: 13(S),14(S)-epoxy-DHA + H2O
Outputs: MaR2
Compartment: cytosol
Catalysed by: EPHX2 dimer, epoxide hydrolase activity (EC 3.3.2.10)
Where:
  MaR2 = (13R,14S)-dihydroxy-(4Z,7Z,9E,11E,16Z,19Z)-docosahexaenoate
  EPHX2 dimer = complex of 2 Mg2+, 2 EPHX2
Evidence (PubMed): 25036362
Followed by: step 6

Step 5: Non-enzymatic hydrolysis hydrolyses 13(S),14(S)-epoxy-DHA to 7-epi-MaR1
Maresin 1 (MaR1, 7(R),14(S)-dihydroxy-docosahexaenoic acid) is the first identified maresin and displays potent anti-inflammatory and pro-resolving actions (Serhan et al. 2012, Chatterjee et al. 2014). MaR1 was found to inhibit proinflammatory mediator production by inhibiting LTA4 hydrolase, thereby shifting macrophage phenotype from proinflammatory mediator to proresolving mediator production (Dalli et al. 2013). A novel double dioxygenation product can also be formed by non-enzymatic hydrolysis of 13(R),154(S)-epoxy-DHA, namely 7(S),14(S)-dihydroxy-docosahexaenoic acid (7-epi-MaR1). Although 7-epi-MaR1 possesses some bioactivity, it displays lower anti-inflammatory and pro-resolving actions than MaR1 (Serhan et al. 2009).
Inputs: 13(S),14(S)-epoxy-DHA + H2O
Outputs: 7-epi-MaR1
Compartment: cytosol
Evidence (PubMed): 22253477, 19103881, 25409514, 23504711
Followed by: step 6

Step 6: Maresins translocate from cytosol to extracellular region
To produce their pro-resolving effects, maresins (MaR1, MaR2, 7(S), 14(S)-diHDHA and 7-epi-MaR1) are released into the exudate of local inflammation sites (Serhan et al. 2015). The mechanism of translocation is unknown.
Inputs: Maresins [cytosol]
Outputs: Maresins [extracellular region]
Where:
  Maresins = any of MaR1, MaR2, 7-epi-MaR1
Evidence (PubMed): 25139562

Genes (sub-pathways included) (8): ALOX5, CYP1A2, CYP2C8, CYP2C9, CYP2D6, CYP2E1, CYP3A4, EPHX2